# ent-copalyl-diphosphate diphosphate-lyase (cyclizing, ent-atiserine-forming)
KEGG reaction R11850

[Equation]
ent-Copalyl diphosphate <=> ent-Atiserene + Diphosphate

[Compounds]
* Diphosphate (C00013, H4P2O7)
* ent-Copalyl diphosphate (C06089, C20H36O7P2)
* ent-Atiserene (C21711)

[Enzymes]
* ent-atiserene synthase (EC 4.2.3.185)

[Cross-references]
* RHEA: 54499
